BQ 788
Mus musculus, Comparative Toxicogenomics Database, MeSH C086539

Interactions in context:
- BQ 788 inhibits the reaction [LEP protein affects the abundance of Calcium] (PMID 16380530)
- BQ 788 inhibits the reaction [LEP protein results in increased abundance of Superoxides] (PMID 16380530)
- BQ 788 inhibits the reaction [LEP protein results in increased expression of NCF1 protein] (PMID 16380530)
- BQ 788 inhibits the reaction [LEP protein results in increased expression of NCF2 protein] (PMID 16380530)

Effects on cell and tissue processes:
- BQ 788 inhibits the reaction [EDN1 protein results in increased neuron projection development], in Ganglia, Spinal, Neurons, Cells, Cultured (PMID 28700113)
- BQ 788 inhibits the reaction [EDN3 protein results in increased neuron projection development], in Ganglia, Spinal, Neurons, Cells, Cultured (PMID 28700113)
